UIMC1 (ubiquitin interaction motif containing 1)
Signalling relations curated in SPIKE. Organism: Homo sapiens.

Member of: UIMCI-BRCA1-BARD1 (complex); Abraxas-BRCA1 (complex)
Upstream: H2B activates (+) UIMC1 by physical interaction [Wu 2009, PMID 19015238]
Upstream: H2A activates (+) UIMC1 by physical interaction [Wu 2009, PMID 19015238]
Upstream: ATR activates (+) UIMC1 by phosphorylation. After exposer to UV (Phosphorylation on Serin 205) [Yan 2008, PMID 18519686]
Upstream: UBE2I activates (+) UIMC1 by sumoylation [Yan 2007, PMID 17698038]
Upstream: ATM regulates (effect not stated) UIMC1 by phosphorylation [Matsuoka 2007, PMID 17525332]
Downstream: UIMC1 activates (+) the regulation of TP53 by MDM2 by mrna stability, acting on MDM2 [Yan 2009, PMID 19433585]
Interacts with: INO80B (Y2H) [PMID 16169070]; H2AX [PMID 18001824]; UBE2I (IP) [PMID 17698038, 19549727]; BRCA1 [PMID 17525340, 17525341]; RAD51 [PMID 17525340]; ABRAXAS1 (IP) [PMID 17525340]; SKIL (Y2H) [PMID 15231748]